2-phospho-L-lactate transferase
Rhea reaction RHEA:27510

Enzyme classification: EC 2.7.8.28, 2-phospho-L-lactate transferase
Equation: enolpyruvoyl-2-diphospho-5'-guanosine + 7,8-didemethyl-8-hydroxy-5-deazariboflavin = dehydro coenzyme F420-0 + GMP + H(+)
Left side:
- enolpyruvoyl-2-diphospho-5'-guanosine [enolpyruvoyl-2-diphospho-5'-guanosine(3−)]: CHEBI:143701; formula C13H14N5O13P2, charge -3; SMILES C=C(OP(=O)([O-])OP(=O)([O-])OC[C@H]1O[C@@H](n2cnc3c(=O)[nH]c(N)nc32)[C@H](O)[C@@H]1O)C(=O)[O-]
- 7,8-didemethyl-8-hydroxy-5-deazariboflavin [7,8-didemethyl-8-hydroxy-5-deazariboflavin(1−)]: CHEBI:59904; formula C16H16N3O7, charge -1; SMILES O=c1nc2n(C[C@H](O)[C@H](O)[C@H](O)CO)c3cc(O)ccc3cc-2c(=O)[n-]1
Right side:
- dehydro coenzyme F420-0 [dehydro coenzyme F420-0(3−)]: CHEBI:143705; formula C19H17N3O12P, charge -3; SMILES C=C(OP(=O)([O-])OC[C@@H](O)[C@@H](O)[C@@H](O)Cn1c2nc(=O)[n-]c(=O)c-2cc2ccc(O)cc21)C(=O)[O-]
- GMP [guanosine 5'-monophosphate(2−)]: CHEBI:58115; formula C10H12N5O8P, charge -2; SMILES Nc1nc2c(ncn2[C@@H]2O[C@H](COP(=O)([O-])[O-])[C@@H](O)[C@H]2O)c(=O)[nH]1
- H(+) [hydron]: CHEBI:15378; formula H, charge 1; SMILES [H+]
Reaction SMILES (left to right): C=C(OP(=O)([O-])OP(=O)([O-])OC[C@H]1O[C@@H](N2C=NC3=C2N=C(N)NC3=O)[C@H](O)[C@@H]1O)C(=O)[O-].O=C1/N=C2C(=C/C3=CC=C(O)C=C3N\2C[C@H](O)[C@H](O)[C@H](O)CO)C(=O)[N-]1>>C=C(OP(=O)([O-])OC[C@@H](O)[C@@H](O)[C@@H](O)CN1C2=CC(O)=CC=C2/C=C2C(=O)[N-]C(=O)\N=C/21)C(=O)[O-].NC1=NC2=C(N=CN2[C@@H]2O[C@H](COP(=O)([O-])[O-])[C@@H](O)[C@H]2O)C(=O)N1.[H+]
Status: approved, chemically balanced.
Gene Ontology function: GO:0043743 LPPG:FO 2-phospho-L-lactate transferase activity
Cross-references: MetaCyc RXN-8078

Enzymes curated in Swiss-Prot (21 proteins, 21 organisms):
- Mycobacterium tuberculosis (strain ATCC 25618 / H37Rv): fbiA, Phosphoenolpyruvate transferase (P9WP81; experimental; PMID:30952857)
- Kitasatospora aureofaciens (Streptomyces aureofaciens): fbiA, Phosphoenolpyruvate transferase (Q75UN1; by sequence model)
- Mycobacterium avium (strain 104): fbiA, Phosphoenolpyruvate transferase (A0QKC7; by sequence model)
- Mycobacterium bovis (strain ATCC BAA-935 / AF2122/97): fbiA, Phosphoenolpyruvate transferase (Q7TWV4; by sequence model)
- Mycobacterium bovis (strain BCG / Pasteur 1173P2): fbiA, Phosphoenolpyruvate transferase (A1KNR3; by sequence model)
- Mycobacterium bovis (strain BCG / Tokyo 172 / ATCC 35737 / TMC 1019): fbiA, Phosphoenolpyruvate transferase (C1AH35; by sequence model)
- Mycobacterium leprae (strain TN): fbiA, Phosphoenolpyruvate transferase (Q9CCK1; by sequence model)
- Mycobacterium marinum (strain ATCC BAA-535 / M): fbiA, Phosphoenolpyruvate transferase (B2HEN2; by sequence model)
- Mycobacterium sp. (strain JLS): fbiA, Phosphoenolpyruvate transferase (A3PW85; by sequence model)
- Mycobacterium sp. (strain KMS): fbiA, Phosphoenolpyruvate transferase (A1UCJ5; by sequence model)
- Mycobacterium sp. (strain MCS): fbiA, Phosphoenolpyruvate transferase (Q1BCE8; by sequence model)
- Mycobacterium tuberculosis (strain ATCC 25177 / H37Ra): fbiA, Phosphoenolpyruvate transferase (A5U7T5; by sequence model)
- Mycobacterium tuberculosis (strain CDC 1551 / Oshkosh): fbiA, Phosphoenolpyruvate transferase (P9WP80; by sequence model)
- Mycobacterium ulcerans (strain Agy99): fbiA, Phosphoenolpyruvate transferase (A0PRG8; by sequence model)
- Mycolicibacterium paratuberculosis (strain ATCC BAA-968 / K-10) (Mycobacterium paratuberculosis): fbiA, Phosphoenolpyruvate transferase (Q73UJ4; by sequence model)
- Mycolicibacterium smegmatis (strain ATCC 700084 / mc(2)155) (Mycobacterium smegmatis): fbiA, Phosphoenolpyruvate transferase (A0QTG2; by sequence model)
- Nocardia farcinica (strain IFM 10152): fbiA, Phosphoenolpyruvate transferase (Q5YQR9; by sequence model)
- Streptomyces avermitilis (strain ATCC 31267 / DSM 46492 / JCM 5070 / NBRC 14893 / NCIMB 12804 / NRRL 8165 / MA-4680): fbiA, Phosphoenolpyruvate transferase (Q82DE2; by sequence model)
- Streptomyces coelicolor (strain ATCC BAA-471 / A3(2) / M145): fbiA, Phosphoenolpyruvate transferase (Q9KZK9; by sequence model)
- Streptomyces griseus subsp. griseus (strain JCM 4626 / CBS 651.72 / NBRC 13350 / KCC S-0626 / ISP 5235): fbiA, Phosphoenolpyruvate transferase (B1VUV4; by sequence model)
- Thermobifida fusca (strain YX): fbiA, Phosphoenolpyruvate transferase (Q47LX2; by sequence model)

Literature: PMID:31469543, PMID:18252724, PMID:30952857, PMID:11888293
